Pathway figure: NFKB-BRD4 signaling in innate inflammation and remodeling
Paper: Therapeutic Targets For Inflammation-Mediated Airway Remodeling In Chronic Lung Disease. Allan R Brasier. Expert Rev Respir Med. 2018 Nov;12(11):931-939. PMC6485244, F2
Text mining of the figure suggests these Homo sapiens genes: RELA, IRF7, BRD4, IL6, SNAI1
Text mining of the figure suggests these Mus musculus genes: Rela, Irf7, Brd4, Il6, Snai1

Caption: NFκB-BRD4 signaling in innate inflammation and remodeling. Schematic model of mucosal epithelial cell in the bronchiolar epithelium. TLR liberates NFκB from sequestered cytoplasmic stores, in cooperation with oxidative stress generated by activated TLR RelA is phosphorylated on Ser residue 276, a post-translational modification required for binding to BRD4. Transient, short term activation of NFκB results in highly inducible gene expression of innate response genes. By contrast, persistent activation of NFkB signaling results in activation of mesenchymal core regulatory proteins and the fibrotic pathway. NFκB•BRD4 complex links innate inflammation with epigenetic programming and airway remodeling.
